Relations of Homo sapiens ACSS3 in HumanCyc, through Pathway Commons
The pairs below are inferred automatically from reactions and complexes. Any citations are for those, not for the pair itself.

ACSS3 catalyses a step that follows the step catalysed by AANAT [PMID 10722724, 13084583]; ABHD5; ACAA1; ACAT1 [PMID 16788062, 17371050, 17762044, 20167786, 34289383]; ACAT2 [PMID 15733928]; ACHE; ACOT1 [PMID 16940157]; ACOT12; ACOT2 [PMID 16788062, 16940157, 17762044, 20470824, 22465940, 22586271 and 2 more]; ACOT4 [PMID 16940157]; ACOT7; ACOT8; ACOT9 [PMID 16788062, 16940157, 17762044, 20470824, 22465940, 22586271 and 2 more]; AGPAT1 [PMID 838734]; AGPAT2; AGPAT3; AGPAT4; AGPAT5; ALAS1 [PMID 1939222, 2095458, 16121195, 16788062, 17762044]; ALAS2 [PMID 1939222, 2095458, 16121195, 16788062, 17762044]; AMDHD2; ASPG [PMID 28542249]; AWAT1; AWAT2; BAAT.
ACSS3 catalyses a step that follows the step catalysed by BCHE; CERS1 [PMID 9872981]; CERS2 [PMID 18165233, 20110363]; CERS3 [PMID 22038835]; CERS4 [PMID 12912983]; CERS5 [PMID 16100120]; CERS6 [PMID 15823095, 25295788]; CHAT; CLYBL [PMID 24334609]; COASY [PMID 11923312]; CPT1A [PMID 29425493]; CPT1B [PMID 9344464]; CPT1C; CPT2 [PMID 1528846]; CRAT [PMID 12526798]; CROT [PMID 10486279]; CYP17A1 [PMID 17386955]; DGAT1; DGAT2; DLAT [PMID 2198287]; ELOVL1 [PMID 23689133]; ELOVL2 [PMID 12371743]; ELOVL4 [PMID 18329855]; ELOVL5 [PMID 10970790]; ELOVL6 [PMID 11567032].
ACSS3 catalyses a step that follows the step catalysed by ELOVL7 [PMID 21959040]; ESD [PMID 4140137, 4190298, 4436331, 8460164]; FAR1 [PMID 15220348]; FAR2; FASN [PMID 7567999]; GCAT; GLYAT [PMID 931988, 3705620, 7802672, 16788062, 17762044]; GLYATL1 [PMID 931988, 3705620, 7802672, 16788062, 17762044]; GLYATL2 [PMID 931988, 3705620, 7802672, 16788062, 17762044]; GNPAT [PMID 9536089]; GNPNAT1; GPAM; GPAT2; GPAT3; GPAT4; HGSNAT; HIBCH [PMID 8824301, 13457352, 16788062, 17762044]; HMGCR [PMID 10698924]; HMGCS1 [PMID 7913309]; HMGCS2 [PMID 7893153, 11479731, 16788062, 17762044]; KAT2A [PMID 29211711]; LCLAT1; LPCAT1; LPCAT2; LPCAT3.
ACSS3 catalyses a step that follows the step catalysed by LPCAT4; LRAT; MBOAT1; MBOAT2; MBOAT7; MOGAT1; MOGAT2; MOGAT3; NAA20 [PMID 18570629]; NAA25 [PMID 18570629]; NAGS [PMID 7126172, 12459178, 15050968, 16788062, 17762044]; NAT1; NAT2; NAT8; NMT1; NMT2; PAFAH1B1; PAFAH1B2; PAFAH1B3; PAFAH2; PIGL; PLA2G7; PON1; PON2; SAT1 [PMID 7873553].
ACSS3 catalyses a step that follows the step catalysed by SAT2; SIAE; SLC16A1; SLC16A7; SLC16A8; SOAT1 [PMID 9020103, 9857049]; SOAT2 [PMID 9756920]; SPTLC1 [PMID 9363775]; SPTLC2 [PMID 9363775]; SPTLC3 [PMID 9363775]; SPTSSA [PMID 9363775].
ACSS3 catalyses a step that precedes the step catalysed by AANAT [PMID 10722724, 13084583]; ACAA1; ACACA [PMID 20952656]; ACACB [PMID 20952656]; ACAT1 [PMID 16788062, 17371050, 17762044, 20167786, 34289383]; ACAT2 [PMID 15733928]; AK1; AK2; AK3 [PMID 218813, 16788062, 17762044]; AK4; AK5 [PMID 7061426, 7150652, 8717435, 10215863, 16906315]; AK7; AK8; AMPD1; AMPD2 [PMID 7646062, 15646034]; AMPD3; CHAT; CLYBL [PMID 24334609]; CRAT [PMID 12526798]; DLAT [PMID 2198287]; GCAT; GNPNAT1; HGSNAT; HMGCS1 [PMID 7913309]; HMGCS2 [PMID 7893153, 11479731, 16788062, 17762044].
ACSS3 catalyses a step that precedes the step catalysed by LPCAT1; LPCAT2; LRAT; NAA20 [PMID 18570629]; NAA25 [PMID 18570629]; NAGS [PMID 7126172, 12459178, 15050968, 16788062, 17762044]; NAT1; NAT2; NAT8; NT5C1A [PMID 8967393, 11133996]; NT5C1B; NT5C2; NT5C3A; NT5E; SAT1 [PMID 7873553]; SAT2; SLC33A1.